# TNFRSF1A
Type: protein
Organism: Homo sapiens
Identifier: P19438
Protein name: Tumor necrosis factor receptor superfamily member 1A

Curated causal relations that act on it:
TNF (Tumor necrosis factor) up-regulates the activity of TNFRSF1A by binding.
  Evidence (PMID 17151142; Homo sapiens): TNF-α has two distinct plasma membrane receptors known as p55 and p75. These data indicate that myogenic activation of p38 requires TNF-alpha receptor-mediated signaling
  Evidence (PMID 14732063; Homo sapiens): Tumour necrosis factor (TNF) exerts two main effects: a beneficial one as an anti-infection, anti-tumour cytokine, and a detrimental one in the systemic inflammatory response syndrome (SIRS). Two receptors (TNF-R) mediate these effects. two distinct types of TNF-Rs have been identified and molecularly cloned: TNF-R55 (also referred to as TNFR1, p55 or CD120a) and TNF-R75 (also called TNFR2, p75 or CD120b)
  Evidence (PMID 21133840; Homo sapiens): TNF alpha and IFN gamma exhibit a cross-talk at the level of TNFR1 to induce activation of macrophages
  Evidence (PMID 23070005; Homo sapiens): For TNFR1, the cytokine TNFα binds to the receptor and triggers its trimerization, which leads to the assembly of the receptor complex and initiation of signaling.
  Evidence (PMID 10634209; Homo sapiens): TNF-induced apoptosis is mediated primarily through the activation of type I receptors
  Evidence (PMID 11502070; Homo sapiens): Binding of tnf to the extracellular domain of tnfrsf1a leads to homotrimerization.

BAG4 (BAG family molecular chaperone regulator 4) down-regulates the activity of TNFRSF1A by binding.
  Evidence (PMID 12748303; Mus musculus, macrophage): It was suggested that the silencer of death domains (SODD) protein constitutively associates intracellularly with TNFR1 and inhibits the recruitment of cytoplasmic signaling proteins to TNFR1 to prevent spontaneous aggregation of the cytoplasmic death domains of TNFR1 molecules that are juxtaposed in the absence of ligand stimulation

GRN (Progranulin) down-regulates TNFRSF1A by binding.
  Evidence (PMID 21393509; Homo sapiens): Collectively, these findings demonstrate that pgrn is a ligand of tnfr, an antagonist of tnf signaling, and plays a critical role in the pathogenesis of inflammatory arthritis in mice.

KRT14 (Keratin, type I cytoskeletal 14) down-regulates the activity of TNFRSF1A by binding.
  Evidence (PMID 11684708; Homo sapiens; Regulation): TRADD specifically bound K18 and K14, type I (acidic) keratins. it is possible that epidermal K14 may function as an inhibitor of TNF–TNFR1 signaling through an association with TRADD.

MAPK1 (Mitogen-activated protein kinase 1) down-regulates the activity of TNFRSF1A by phosphorylation at Thr280 (FSPTPGFtPTLGFSP), Ser274 (LAPNPSFsPTPGFTP).
  Evidence (PMID 11606045; in vitro): Phosphorylation of murine CD120a by p42(mapk/erk2) has been shown to inhibit its ability to initiate apoptosis while preserving signaling events such as NF-kappaB activation. Additionally, we demonstrated that (i) the p42(mapk/erk2)-dependent phosphorylation of CD120a and DR3 occurred on Ser and Thr residues, (ii) p42(mapk/erk2) phosphorylated residues located in the membrane proximal regions but not the death domains of CD120a and DR3, (iii) Ser 253 is a preferred site of phosphorylation on CD120a